Curated chemical-gene interactions, Comparative Toxicogenomics Database
Organism: Ovis aries

Effects on cell and tissue processes:
- the compound results in decreased regulation of heart rate, in Cardiovascular System (PMID 3344989)

Compound: Clonidine (MeSH D003000)
